Pathway figure: Possible replication-coupled ICL repair mechanisms
Paper: Replication-coupled DNA Repair. David Cortez. Mol Cell. ;74(5):866-876. PMC6557297, F4
Possible Homo sapiens genes, matched automatically to the figure's text: FANCM, BLM, TRAIP, NEIL3

Caption: Possible replication-coupled ICL repair mechanisms. (A) Two converging forks approach the ICL. Short-chain TRAIP-dependent ubiquitylation promotes NEIL3 recruitment and strand unhooking. Long-chain ubiquitylation causes replisome unloading followed by fork reversal and unhooking by endonuclease incisions via the Fanconi anaemia pathway. (B) ICLs can be traversed with the help of the accessory DNA helicases FANCM and BLM. Remodeling of the CMG helicase may allow it to move past the ICL. Repriming then allows continued DNA synthesis leaving the ICL to be repaired through the Fanconi anaemia pathway.
